MNXR201677: reaction in the MetaNetX namespace

Reaction: L-glutamyl-L-arginyl-glycyl-L-methionyl-L-threonine [side 1] + Na(+) [side 1] = L-glutamyl-L-arginyl-glycyl-L-methionyl-L-threonine [side 2] + Na(+) [side 2]
Mass and charge balanced. Transport between compartments.
Compounds:
- L-glutamyl-L-arginyl-glycyl-L-methionyl-L-threonine (MNXM1377611; chebi:191852), C22H40N8O9S, charge 0, SMILES CSCC[C@H](NC(=O)CNC(=O)[C@H](CCCNC(N)=[NH2+])NC(=O)[C@@H]([NH3+])CCC(=O)[O-])C(=O)N[C@H](C(=O)[O-])[C@@H](C)O
- Na(+) (MNXM27; chebi:29101), Na, charge 1, SMILES [Na+]

The same reaction in each source database:
- Rhea 72111: L-glutamyl-L-arginyl-glycyl-L-methionyl-L-threonine(out) + Na(+)(out) = L-glutamyl-L-arginyl-glycyl-L-methionyl-L-threonine(in) + Na(+)(in)
